Category: intracellular (part 2 of 5)
Organism: Homo sapiens
Source: OmniPath, locational category of intercellular communication

Members (17267):
CYP1A2, CYP1B1, CYP20A1, CYP21A2, CYP24A1, CYP26A1, CYP26B1, CYP26C1, CYP27A1, CYP27B1, CYP27C1, CYP2A13, CYP2A6, CYP2A7, CYP2B6, CYP2C18, CYP2C19, CYP2C8, CYP2C9, CYP2D6, CYP2D7, CYP2E1, CYP2F1, CYP2J2, CYP2R1, CYP2S1, CYP2U1, CYP2W1, CYP39A1, CYP3A4, CYP3A43, CYP3A5, CYP3A7, CYP46A1, CYP4A11, CYP4A22, CYP4B1, CYP4F11, CYP4F12, CYP4F2, CYP4F22, CYP4F3, CYP4F8, CYP4V2, CYP4X1, CYP4Z1, CYP51A1, CYP7A1, CYP7B1, CYP8B1
CYREN, CYRIA, CYRIB, CYS1, CYSLTR1, CYSRT1, CYSTM1, CYTH1, CYTH2, CYTH3, CYTH4, CYTIP, CYYR1, CZIB, D2HGDH, DAAM1, DAAM2, DAB1, DAB2, DAB2IP, DACH1, DACH2, DACT1, DACT2, DACT3, DAD1, DAG1, DAGLA, DAGLB, DALRD3, DAO, DAOA, DAP, DAP3, DAPK1, DAPK2, DAPK3, DAPL1, DAPP1, DARS1, DARS2, DAW1, DAXX, DAZ1, DAZ2, DAZ3, DAZ4, DAZAP1, DAZAP2, DAZL
DBF4, DBF4B, DBH, DBI, DBN1, DBNDD1, DBNDD2, DBNL, DBP, DBR1, DBT, DBX1, DBX2, DCAF1, DCAF10, DCAF11, DCAF12, DCAF12L1, DCAF12L2, DCAF13, DCAF15, DCAF16, DCAF17, DCAF4, DCAF4L1, DCAF4L2, DCAF5, DCAF6, DCAF7, DCAF8, DCAF8L1, DCAF8L2, DCAKD, DCANP1, DCBLD2, DCC, DCD, DCDC1, DCDC2, DCDC2B, DCDC2C, DCHS1, DCHS2, DCK, DCLK1, DCLK2, DCLK3, DCLRE1A, DCLRE1B, DCLRE1C
DCN, DCP1A, DCP1B, DCP2, DCPS, DCST1, DCST2, DCSTAMP, DCT, DCTD, DCTN1, DCTN2, DCTN3, DCTN4, DCTN5, DCTN6, DCTPP1, DCUN1D1, DCUN1D2, DCUN1D3, DCUN1D4, DCUN1D5, DCX, DCXR, DDA1, DDAH1, DDAH2, DDB1, DDB2, DDC, DDHD1, DDHD2, DDI1, DDI2, DDIAS, DDIT3, DDIT4, DDIT4L, DDN, DDO, DDOST, DDR1, DDR2, DDRGK1, DDT, DDTL, DDX1, DDX10, DDX11, DDX11L8
DDX12P, DDX17, DDX18, DDX19A, DDX19B, DDX20, DDX21, DDX23, DDX24, DDX25, DDX27, DDX28, DDX31, DDX39A, DDX39B, DDX3X, DDX3Y, DDX4, DDX41, DDX42, DDX43, DDX46, DDX47, DDX49, DDX5, DDX50, DDX51, DDX52, DDX53, DDX54, DDX55, DDX56, DDX59, DDX6, DDX60, DDX60L, DEAF1, DECR1, DECR2, DEDD, DEDD2, DEF6, DEF8, DEFA1B, DEFA3, DEFA4, DEFA5, DEFA6, DEFB1, DEFB103B
DEFB106B, DEFB4A, DEGS1, DEGS2, DEK, DELE1, DELEC1, DENND10, DENND10P1, DENND11, DENND1A, DENND1B, DENND1C, DENND2A, DENND2B, DENND2C, DENND2D, DENND3, DENND4A, DENND4B, DENND4C, DENND5A, DENND5B, DENND6A, DENND6B, DENR, DEPDC1, DEPDC1B, DEPDC4, DEPDC5, DEPDC7, DEPP1, DEPTOR, DERA, DERL1, DERL2, DERL3, DERPC, DES, DESI1, DESI2, DET1, DEUP1, DEXI, DFFA, DFFB, DGAT1, DGAT2, DGAT2L6, DGCR2
DGCR6, DGCR6L, DGCR8, DGKA, DGKB, DGKD, DGKE, DGKG, DGKH, DGKI, DGKK, DGKQ, DGKZ, DGLUCY, DGUOK, DHCR24, DHCR7, DHDDS, DHDH, DHFR, DHFR2, DHH, DHODH, DHPS, DHRS1, DHRS11, DHRS12, DHRS13, DHRS2, DHRS3, DHRS4, DHRS4L1, DHRS4L2, DHRS7, DHRS7B, DHRS7C, DHRS9, DHRSX, DHTKD1, DHX15, DHX16, DHX29, DHX30, DHX32, DHX33, DHX34, DHX35, DHX36, DHX37, DHX38
DHX40, DHX57, DHX58, DHX8, DHX9, DIABLO, DIAPH1, DIAPH2, DIAPH3, DICER1, DIDO1, DIMT1, DIO1, DIO2, DIO3, DIP2A, DIP2B, DIP2C, DIPK1A, DIPK1B, DIPK1C, DIPK2A, DIRAS1, DIRAS2, DIRAS3, DIS3, DIS3L, DIS3L2, DISC1, DISP1, DISP3, DIXDC1, DKC1, DKK1, DKK3, DKKL1, DLAT, DLC1, DLD, DLEC1, DLG1, DLG2, DLG3, DLG4, DLG5, DLGAP2, DLGAP3, DLGAP4, DLGAP5, DLK1
DLK2, DLL1, DLL3, DLL4, DLST, DLX1, DLX2, DLX3, DLX4, DLX5, DLX6, DMAC1, DMAC2, DMAC2L, DMAP1, DMBT1, DMBX1, DMC1, DMD, DMGDH, DMKN, DMP1, DMPK, DMRT1, DMRT2, DMRT3, DMRTA1, DMRTA2, DMRTB1, DMRTC1, DMRTC2, DMTF1, DMTN, DMWD, DMXL1, DMXL2, DNA2, DNAAF1, DNAAF10, DNAAF11, DNAAF19, DNAAF2, DNAAF3, DNAAF4, DNAAF5, DNAAF6, DNAAF8, DNAAF9, DNAH1, DNAH10
DNAH11, DNAH12, DNAH14, DNAH17, DNAH2, DNAH3, DNAH5, DNAH6, DNAH7, DNAH8, DNAH9, DNAI1, DNAI2, DNAI3, DNAI4, DNAI7, DNAJA1, DNAJA2, DNAJA3, DNAJA4, DNAJB1, DNAJB11, DNAJB12, DNAJB13, DNAJB14, DNAJB2, DNAJB3, DNAJB4, DNAJB5, DNAJB6, DNAJB7, DNAJB8, DNAJB9, DNAJC1, DNAJC10, DNAJC11, DNAJC12, DNAJC13, DNAJC14, DNAJC15, DNAJC16, DNAJC17, DNAJC18, DNAJC19, DNAJC2, DNAJC21, DNAJC24, DNAJC25, DNAJC27, DNAJC28
DNAJC3, DNAJC30, DNAJC4, DNAJC5, DNAJC5B, DNAJC5G, DNAJC6, DNAJC7, DNAJC8, DNAJC9, DNAL1, DNAL4, DNALI1, DNASE1, DNASE1L1, DNASE1L2, DNASE1L3, DNASE2, DNASE2B, DND1, DNER, DNHD1, DNLZ, DNM1, DNM1L, DNM2, DNM3, DNMBP, DNMT1, DNMT3A, DNMT3B, DNMT3L, DNPEP, DNPH1, DNTT, DNTTIP1, DNTTIP2, DOC2A, DOC2B, DOCK1, DOCK10, DOCK11, DOCK2, DOCK3, DOCK4, DOCK5, DOCK6, DOCK7, DOCK8, DOCK9
DOHH, DOK1, DOK2, DOK3, DOK4, DOK5, DOK6, DOK7, DOLK, DOLPP1, DONSON, DOP1A, DOP1B, DORIP1, DOT1L, DPAGT1, DPCD, DPEP1, DPEP3, DPF1, DPF2, DPF3, DPH1, DPH2, DPH3, DPH5, DPH6, DPH7, DPM1, DPM2, DPM3, DPP10, DPP3, DPP4, DPP6, DPP7, DPP8, DPP9, DPPA2, DPPA3, DPPA4, DPPA5, DPRX, DPT, DPY19L1, DPY19L2, DPY19L2P1, DPY19L2P2, DPY19L3, DPY19L4
DPY30, DPYD, DPYS, DPYSL2, DPYSL3, DPYSL4, DPYSL5, DQX1, DR1, DRAM1, DRAM2, DRAP1, DRC1, DRC12, DRC3, DRC7, DRD1, DRD2, DRD3, DRD4, DRD5, DRG1, DRG2, DRGX, DRICH1, DROSHA, DRP2, DSC1, DSC2, DSC3, DSCAM, DSCAML1, DSCC1, DSE, DSEL, DSG1, DSG2, DSG3, DSN1, DSP, DSPP, DST, DSTN, DSTYK, DTD1, DTD2, DTL, DTNA, DTNB, DTNBP1
DTWD1, DTWD2, DTX1, DTX2, DTX3, DTX3L, DTX4, DTYMK, DUOX1, DUOX2, DUOXA1, DUOXA2, DUS1L, DUS2, DUS3L, DUS4L, DUSP1, DUSP10, DUSP11, DUSP12, DUSP13A, DUSP13B, DUSP14, DUSP15, DUSP16, DUSP18, DUSP19, DUSP2, DUSP21, DUSP22, DUSP23, DUSP26, DUSP28, DUSP29, DUSP3, DUSP4, DUSP5, DUSP6, DUSP7, DUSP8, DUSP9, DUT, DUX1, DUX3, DUX4, DUX4L2, DUX4L3, DUX4L4, DUX4L5, DUX4L6
DUX4L7, DUX4L9, DUX5, DUXA, DUXB, DVL1, DVL1P1, DVL2, DVL3, DXO, DYDC1, DYDC2, DYM, DYNAP, DYNC1H1, DYNC1I1, DYNC1I2, DYNC1LI1, DYNC1LI2, DYNC2H1, DYNC2I1, DYNC2I2, DYNC2LI1, DYNLL1, DYNLL2, DYNLRB1, DYNLRB2, DYNLT1, DYNLT2, DYNLT2B, DYNLT3, DYNLT4, DYNLT5, DYRK1A, DYRK1B, DYRK2, DYRK3, DYRK4, DYSF, DZANK1, DZIP1, DZIP1L, DZIP3, E2F1, E2F2, E2F3, E2F4, E2F5, E2F6, E2F7
E2F8, E4F1, EAF1, EAF2, EAPP, EARS2, EBAG9, EBF1, EBF2, EBF3, EBF4, EBI3, EBLN2, EBNA1BP2, EBP, EBPL, ECD, ECE1, ECE2, ECEL1, ECH1, ECHDC1, ECHDC2, ECHDC3, ECHS1, ECI1, ECI2, ECM1, ECPAS, ECRG4, ECSCR, ECSIT, ECT2, ECT2L, EDA, EDA2R, EDAR, EDARADD, EDC3, EDC4, EDEM1, EDEM2, EDEM3, EDF1, EDN1, EDN2, EDN3, EDNRA, EDNRB, EDRF1
EEA1, EED, EEF1A1, EEF1A1P5, EEF1A2, EEF1AKMT1, EEF1AKMT2, EEF1AKMT3, EEF1AKMT4, EEF1AKMT4-ECE2, EEF1B2, EEF1D, EEF1DP3, EEF1E1, EEF1G, EEF2, EEF2K, EEF2KMT, EEFSEC, EEIG1, EEIG2, EEPD1, EFCAB11, EFCAB12, EFCAB14, EFCAB2, EFCAB3, EFCAB6, EFCAB7, EFCAB9, EFCC1, EFHB, EFHC1, EFHC2, EFHD1, EFHD2, EFL1, EFNA1, EFNA2, EFNA5, EFNB1, EFNB2, EFNB3, EFR3A, EFR3B, EFS, EFTUD2, EGF, EGFL8, EGFLAM
EGFR, EGLN1, EGLN2, EGLN3, EGR1, EGR2, EGR3, EGR4, EHBP1, EHBP1L1, EHD1, EHD2, EHD3, EHD4, EHF, EHHADH, EHMT1, EHMT2, EI24, EID1, EID2, EID2B, EID3, EIF1, EIF1AD, EIF1AX, EIF1AY, EIF1B, EIF2A, EIF2AK1, EIF2AK2, EIF2AK3, EIF2AK4, EIF2B1, EIF2B2, EIF2B3, EIF2B4, EIF2B5, EIF2D, EIF2S1, EIF2S2, EIF2S3, EIF2S3B, EIF3A, EIF3B, EIF3C, EIF3CL, EIF3D, EIF3E, EIF3F
EIF3G, EIF3H, EIF3I, EIF3J, EIF3K, EIF3L, EIF3M, EIF4A1, EIF4A2, EIF4A3, EIF4B, EIF4E, EIF4E1B, EIF4E2, EIF4E3, EIF4EBP1, EIF4EBP2, EIF4EBP3, EIF4ENIF1, EIF4G1, EIF4G2, EIF4G3, EIF4H, EIF5, EIF5A, EIF5A2, EIF5AL1, EIF5B, EIF6, EIPR1, ELAC1, ELAC2, ELANE, ELAPOR1, ELAVL1, ELAVL2, ELAVL3, ELAVL4, ELF1, ELF2, ELF3, ELF4, ELF5, ELFN1, ELFN2, ELK1, ELK3, ELK4, ELL, ELL2
ELL3, ELMO1, ELMO2, ELMO3, ELMOD1, ELMOD2, ELMOD3, ELN, ELOA, ELOA2, ELOB, ELOC, ELOF1, ELOVL1, ELOVL2, ELOVL3, ELOVL4, ELOVL5, ELOVL6, ELOVL7, ELP1, ELP2, ELP3, ELP4, ELP5, ELP6, EMB, EMC1, EMC10, EMC2, EMC3, EMC4, EMC6, EMC7, EMC8, EMC9, EMCN, EMD, EME1, EME2, EMG1, EMID1, EMILIN1, EMILIN3, EML1, EML2, EML3, EML4, EML5, EML6
EMP1, EMP2, EMSY, EMX1, EMX2, EN1, EN2, ENAH, ENAM, ENC1, ENDOD1, ENDOG, ENDOU, ENDOV, ENG, ENGASE, ENHO, ENKD1, ENKUR, ENO1, ENO2, ENO3, ENOPH1, ENOSF1, ENOX1, ENOX2, ENPEP, ENPP1, ENPP2, ENPP3, ENPP4, ENPP7, ENSA, ENTHD1, ENTPD2, ENTPD3, ENTPD4, ENTPD5, ENTPD6, ENTPD7, ENTR1, ENTREP1, ENTREP2, ENTREP3, ENY2, EOGT, EOLA1, EOLA2, EOMES, EP300
EP400, EP400P1, EPAS1, EPB41, EPB41L1, EPB41L2, EPB41L3, EPB41L4A, EPB41L4B, EPB41L5, EPB42, EPC1, EPC2, EPCAM, EPCIP, EPDR1, EPG5, EPGN, EPHA10, EPHA2, EPHA3, EPHA4, EPHA5, EPHA6, EPHA7, EPHA8, EPHB1, EPHB2, EPHB3, EPHB4, EPHB6, EPHX1, EPHX2, EPHX3, EPHX4, EPM2A, EPM2AIP1, EPN1, EPN2, EPN3, EPO, EPOP, EPOR, EPPIN, EPPK1, EPRS1, EPS15, EPS15L1, EPS8, EPS8L1
EPS8L2, EPS8L3, EPSTI1, EPX, EQTN, ERAL1, ERAP1, ERAP2, ERAS, ERBB2, ERBB3, ERBB4, ERBIN, ERC1, ERC2, ERCC1, ERCC2, ERCC3, ERCC4, ERCC5, ERCC6, ERCC6L, ERCC6L2, ERCC8, EREG, ERF, ERFE, ERFL, ERG, ERG28, ERGIC1, ERGIC2, ERGIC3, ERH, ERI1, ERI2, ERI3, ERICH1, ERICH2, ERICH3, ERICH4, ERICH5, ERICH6, ERICH6B, ERLEC1, ERLIN1, ERLIN2, ERLN, ERMAP, ERMARD
ERMN, ERMP1, ERN1, ERN2, ERO1A, ERO1B, ERP27, ERP29, ERP44, ERRFI1, ERV3-1, ERVK-10, ERVK-16, ERVK-19, ERVK-21, ERVK-24, ERVK-25, ERVK-5, ERVK-6, ERVK-7, ERVK-8, ERVK-9, ERVW-1, ESAM, ESCO1, ESCO2, ESD, ESF1, ESPL1, ESPN, ESPNL, ESR1, ESR2, ESRG, ESRP1, ESRP2, ESRRA, ESRRB, ESRRG, ESS2, ESX1, ESYT1, ESYT2, ESYT3, ETAA1, ETF1, ETFA, ETFB, ETFBKMT, ETFDH
ETFRF1, ETHE1, ETNK1, ETNK2, ETNPPL, ETS1, ETS2, ETV1, ETV2, ETV3, ETV3L, ETV4, ETV5, ETV6, ETV7, EURL, EVA1A, EVA1B, EVC, EVC2, EVI2A, EVI5, EVI5L, EVL, EVPL, EVX1, EVX2, EWSR1, EXD1, EXD2, EXD3, EXO1, EXO5, EXOC1, EXOC2, EXOC3, EXOC3-AS1, EXOC3L1, EXOC3L2, EXOC3L4, EXOC4, EXOC5, EXOC6, EXOC6B, EXOC7, EXOC8, EXOG, EXOSC1, EXOSC10, EXOSC2
EXOSC3, EXOSC4, EXOSC5, EXOSC6, EXOSC7, EXOSC8, EXOSC9, EXPH5, EXT1, EXT2, EXTL1, EXTL2, EXTL3, EYA1, EYA2, EYA3, EYA4, EYS, EZH1, EZH2, EZHIP, EZR, F10, F11, F11R, F12, F13A1, F2, F2R, F2RL1, F2RL2, F3, F5, F7, F8, F8A3, F9, FA2H, FAAH, FAAH2, FAAP100, FAAP20, FAAP24, FABP1, FABP12, FABP2, FABP3, FABP4, FABP5, FABP5P3
FABP6, FABP7, FABP9, FADD, FADS1, FADS2, FADS2B, FADS3, FAF1, FAF2, FAH, FAHD1, FAHD2A, FAHD2B, FAIM, FAIM2, FAM107A, FAM107B, FAM110A, FAM110B, FAM110C, FAM111A, FAM111B, FAM114A1, FAM114A2, FAM117A, FAM117B, FAM118A, FAM118B, FAM120A, FAM120AOS, FAM120B, FAM120C, FAM124A, FAM124B, FAM131A, FAM131B, FAM131C, FAM133A, FAM133B, FAM135A, FAM135B, FAM136A, FAM13A, FAM13B, FAM13C, FAM149A, FAM149B1, FAM151A, FAM151B
FAM153A, FAM156A, FAM161A, FAM161B, FAM162A, FAM163B, FAM167A, FAM168A, FAM168B, FAM169A, FAM170A, FAM170B, FAM171A1, FAM171B, FAM174A, FAM174B, FAM174C, FAM177A1, FAM178B, FAM180B, FAM181A, FAM184A, FAM184B, FAM185A, FAM186A, FAM186B, FAM187B, FAM193A, FAM193B, FAM199X, FAM200A, FAM200C, FAM204A, FAM209A, FAM209B, FAM20A, FAM20B, FAM20C, FAM210A, FAM210B, FAM216A, FAM217A, FAM217B, FAM218A, FAM219A, FAM219B, FAM220A, FAM220BP, FAM221A, FAM221B
FAM222A, FAM222B, FAM228A, FAM229B, FAM234B, FAM241A, FAM241B, FAM27E3, FAM32A, FAM3A, FAM3B, FAM3C, FAM43A, FAM47B, FAM47E, FAM50A, FAM50B, FAM53A, FAM53B, FAM53C, FAM72A, FAM72B, FAM72C, FAM72D, FAM76A, FAM76B, FAM78B, FAM81A, FAM81B, FAM83A, FAM83B, FAM83C, FAM83D, FAM83E, FAM83F, FAM83G, FAM83H, FAM86B2, FAM86C1P, FAM89A, FAM89B, FAM8A1, FAM90A1, FAM91A1, FAM98A, FAM98B, FAM9A, FAM9B, FAM9C, FAN1
FANCA, FANCB, FANCC, FANCD2, FANCE, FANCF, FANCG, FANCI, FANCL, FANCM, FANK1, FAP, FAR1, FAR2, FARP1, FARP2, FARS2, FARSA, FARSB, FAS, FASLG, FASN, FASTK, FASTKD1, FASTKD2, FASTKD3, FASTKD5, FAT1, FAT2, FAT3, FAT4, FATE1, FAU, FAXC, FAXDC2, FBF1, FBH1, FBL, FBLIM1, FBLL1, FBLN1, FBN1, FBN2, FBP1, FBP2, FBRS, FBRSL1, FBXL12, FBXL13, FBXL14
FBXL15, FBXL16, FBXL17, FBXL18, FBXL19, FBXL2, FBXL20, FBXL21P, FBXL22, FBXL3, FBXL4, FBXL5, FBXL6, FBXL7, FBXL8, FBXO10, FBXO11, FBXO15, FBXO16, FBXO17, FBXO2, FBXO21, FBXO22, FBXO24, FBXO25, FBXO27, FBXO28, FBXO3, FBXO30, FBXO31, FBXO32, FBXO33, FBXO34, FBXO36, FBXO38, FBXO39, FBXO4, FBXO40, FBXO41, FBXO42, FBXO43, FBXO44, FBXO45, FBXO46, FBXO48, FBXO5, FBXO6, FBXO7, FBXO8, FBXO9
FBXW10, FBXW11, FBXW12, FBXW2, FBXW4, FBXW5, FBXW7, FBXW8, FBXW9, FCAMR, FCAR, FCER1A, FCER1G, FCER2, FCF1, FCGBP, FCGR1A, FCGR1BP, FCGR2A, FCGR2B, FCGR2C, FCGR3A, FCGR3B, FCGRT, FCHO1, FCHO2, FCHSD1, FCHSD2, FCMR, FCN1, FCRL3, FCRLA, FCRLB, FCSK, FDFT1, FDPS, FDX1, FDX2, FDXACB1, FDXR, FECH, FEM1A, FEM1B, FEM1C, FEN1, FER, FER1L5, FER1L6, FERD3L, FERMT1
FERMT2, FERMT3, FERRY3, FES, FEV, FEZ1, FEZ2, FEZF1, FEZF2, FFAR4, FGA, FGB, FGD1, FGD2, FGD3, FGD4, FGD5, FGD6, FGF1, FGF10, FGF11, FGF12, FGF13, FGF14, FGF16, FGF17, FGF18, FGF19, FGF2, FGF20, FGF21, FGF22, FGF23, FGF3, FGF4, FGF5, FGF6, FGF7, FGF8, FGF9, FGFBP2, FGFR1, FGFR1OP2, FGFR2, FGFR3, FGFR4, FGFRL1, FGG, FGGY, FGL1
FGL2, FGR, FH, FHDC1, FHIP1A, FHIP1B, FHIP2A, FHIP2B, FHIT, FHL1, FHL2, FHL3, FHL5, FHOD1, FHOD3, FIBCD1, FIBIN, FIBP, FICD, FIG4, FIGLA, FIGN, FIGNL1, FIGNL2, FILIP1, FILIP1L, FIP1L1, FIRRM, FIS1, FITM1, FITM2, FIZ1, FJX1, FKBP10, FKBP11, FKBP14, FKBP15, FKBP1A, FKBP1B, FKBP1C, FKBP2, FKBP3, FKBP4, FKBP5, FKBP6, FKBP7, FKBP8, FKBP9, FKBP9P1, FKBPL
FKRP, FKTN, FLACC1, FLAD1, FLCN, FLG, FLG2, FLI1, FLII, FLNA, FLNB, FLNC, FLOT1, FLOT2, FLRT1, FLRT2, FLRT3, FLT1, FLT3, FLT3LG, FLT4, FLVCR1, FLVCR2, FLYWCH1, FLYWCH2, FMC1, FMN1, FMN2, FMNL1, FMNL2, FMNL3, FMO1, FMO2, FMO3, FMO4, FMO5, FMO6P, FMOD, FMR1, FN1, FN3K, FN3KRP, FNBP1, FNBP1L, FNBP4, FNDC11, FNDC3A, FNDC3B, FNDC4, FNDC5
FNDC8, FNIP1, FNIP2, FNTA, FNTB, FOCAD, FOLH1, FOLH1B, FOLR1, FOLR3, FOS, FOSB, FOSL1, FOSL2, FOXA1, FOXA2, FOXA3, FOXB1, FOXB2, FOXC1, FOXC2, FOXD1, FOXD2, FOXD3, FOXD4, FOXD4L1, FOXD4L3, FOXD4L4, FOXD4L5, FOXD4L6, FOXE1, FOXE3, FOXF1, FOXF2, FOXG1, FOXH1, FOXI1, FOXI2, FOXI3, FOXJ1, FOXJ2, FOXJ3, FOXK1, FOXK2, FOXL1, FOXL2, FOXL2NB, FOXL3, FOXM1, FOXN1
FOXN2, FOXN3, FOXN4, FOXO1, FOXO3, FOXO3B, FOXO4, FOXO6, FOXP1, FOXP2, FOXP3, FOXP4, FOXQ1, FOXR1, FOXR2, FOXRED1, FOXRED2, FOXS1, FPGS, FPGT, FPR1, FPR2, FRA10AC1, FRAS1, FRAT1, FRAT2, FREM1, FREM2, FREY1, FRG1, FRG2, FRG2B, FRG2C, FRK, FRMD1, FRMD3, FRMD4A, FRMD4B, FRMD5, FRMD6, FRMD7, FRMD8, FRMD8P1, FRMPD1, FRMPD2, FRMPD3, FRMPD4, FRRS1L, FRS2, FRS3
FRY, FRYL, FRZB, FSAF1, FSBP, FSCN1, FSCN2, FSCN3, FSD1, FSD1L, FSD2, FSHB, FSHR, FSIP1, FSIP2, FST, FSTL1, FSTL3, FSTL4, FSTL5, FTCD, FTH1, FTH1P19, FTHL17, FTL, FTMT, FTO, FTSJ1, FTSJ3, FUBP1, FUBP3, FUCA1, FUCA2, FUNDC1, FUNDC2, FUOM, FURIN, FUS, FUT1, FUT10, FUT11, FUT2, FUT3, FUT4, FUT5, FUT6, FUT7, FUT8, FUT9, FUZ
FXN, FXR1, FXR2, FXYD1, FXYD2, FXYD3, FXYD5, FXYD6, FYB1, FYB2, FYCO1, FYN, FYTTD1, FZD1, FZD10, FZD2, FZD3, FZD4, FZD5, FZD6, FZD7, FZD8, FZD9, FZR1, G0S2, G2E3, G3BP1, G3BP2, G6PC1, G6PC2, G6PC3, G6PD, GAA, GAB1, GAB2, GAB3, GAB4, GABARAP, GABARAPL1, GABARAPL2, GABARAPL3, GABBR1, GABBR2, GABPA, GABPB1, GABPB2, GABRA1, GABRA2, GABRA3, GABRA4
GABRA5, GABRB1, GABRB2, GABRB3, GABRG1, GABRG2, GABRG3, GABRR1, GABRR2, GAD1, GAD2, GADD45A, GADD45B, GADD45G, GADD45GIP1, GADL1, GAGE1, GAGE12B, GAGE12F, GAGE12G, GAGE12I, GAGE13, GAGE2B, GAGE2E, GAGE4, GAGE8, GAK, GAL, GAL3ST1, GAL3ST2, GAL3ST3, GAL3ST4, GALC, GALE, GALK1, GALK2, GALM, GALNS, GALNT1, GALNT10, GALNT11, GALNT12, GALNT13, GALNT14, GALNT15, GALNT16, GALNT17, GALNT18, GALNT2, GALNT3
GALNT4, GALNT5, GALNT6, GALNT7, GALNT8, GALNT9, GALNTL5, GALNTL6, GALT, GAMT, GAN, GANAB, GANC, GAP43, GAPDH, GAPDHS, GAPT, GAPVD1, GAR1, GAREM1, GAREM2, GARIN1A, GARIN1B, GARIN2, GARIN3, GARIN4, GARIN5A, GARIN5B, GARIN6, GARNL3, GARRE1, GARS1, GART, GAS1, GAS2, GAS2L1, GAS2L2, GAS2L3, GAS6, GAS7, GAS8, GASK1A, GASK1B, GATA1, GATA2, GATA3, GATA4, GATA5, GATA6, GATAD1
GATAD2A, GATAD2B, GATB, GATC, GATD1, GATD3, GATM, GBA1, GBA2, GBA3, GBE1, GBF1, GBGT1, GBP1, GBP2, GBP3, GBP4, GBP5, GBP6, GBP7, GBX1, GBX2, GC, GCA, GCAT, GCC1, GCC2, GCDH, GCFC2, GCG, GCH1, GCHFR, GCK, GCKR, GCLC, GCLM, GCM1, GCM2, GCN1, GCNA, GCNT1, GCNT2, GCNT3, GCNT4, GCNT7, GCSAM, GCSAML, GCSH, GDA, GDAP1
GDAP1L1, GDAP2, GDE1, GDF11, GDF15, GDF2, GDF3, GDF5, GDF5-AS1, GDF6, GDF7, GDF9, GDI1, GDI2, GDNF, GDPD1, GDPD2, GDPD3, GDPD5, GDPGP1, GEM, GEMIN2, GEMIN4, GEMIN5, GEMIN6, GEMIN7, GEMIN8, GEN1, GET1, GET3, GET4, GFAP, GFER, GFI1, GFI1B, GFM1, GFM2, GFOD1, GFOD2, GFPT1, GFPT2, GFRA1, GFRA2, GFRA3, GFRA4, GFRAL, GFUS, GFY, GGA1, GGA2
GGA3, GGACT, GGCT, GGCX, GGH, GGN, GGNBP1, GGNBP2, GGPS1, GGT1, GGT2P, GGT5, GGT7, GGTA1, GGTLC1, GH1, GH2, GHDC, GHITM, GHR, GHRH, GHRHR, GHRL, GID4, GID8, GIGYF1, GIGYF2, GIMAP1, GIMAP2, GIMAP4, GIMAP5, GIMAP6, GIMAP7, GIMAP8, GIN1, GINM1, GINS1, GINS2, GINS3, GINS4, GIP, GIPC1, GIPC2, GIPC3, GIPR, GIT1, GIT2, GJA1, GJB1, GJB2
GJB3, GJB4, GJB6, GJC1, GJD2, GK, GK2, GK3, GK5, GKAP1, GKN1, GKN2, GLA, GLB1, GLB1L, GLB1L2, GLB1L3, GLCCI1, GLCE, GLDC, GLE1, GLG1, GLI1, GLI2, GLI3, GLI4, GLIPR1, GLIPR1L1, GLIPR2, GLIS1, GLIS2, GLIS3, GLMN, GLMP, GLO1, GLOD4, GLOD5, GLP1R, GLRA1, GLRA2, GLRA3, GLRB, GLRX, GLRX2, GLRX3, GLRX5, GLS, GLS2, GLT1D1, GLT6D1
GLT8D1, GLT8D2, GLTP, GLTPD2, GLUD1, GLUD2, GLUL, GLYAT, GLYATL1, GLYATL1B, GLYATL2, GLYATL3, GLYCTK, GLYR1, GM2A, GMCL1, GMCL2, GMDS, GMEB1, GMEB2, GMFB, GMFG, GMIP, GML, GMNC, GMNN, GMPPA, GMPPB, GMPR, GMPR2, GMPS, GNA11, GNA12, GNA13, GNA14, GNA15, GNAI1, GNAI2, GNAI3, GNAL, GNAO1, GNAQ, GNAS, GNAT1, GNAT2, GNAT3, GNAZ, GNB1, GNB1L, GNB2
GNB3, GNB4, GNB5, GNE, GNG10, GNG11, GNG12, GNG13, GNG2, GNG3, GNG4, GNG5, GNG7, GNG8, GNGT1, GNGT2, GNL1, GNL2, GNL3, GNL3L, GNLY, GNMT, GNPAT, GNPDA1, GNPDA2, GNPNAT1, GNPTAB, GNPTG, GNRH1, GNS, GOLGA1, GOLGA2, GOLGA3, GOLGA4, GOLGA5, GOLGA6A, GOLGA6B, GOLGA6C, GOLGA6D, GOLGA6L2, GOLGA6L7, GOLGA6L9, GOLGA7, GOLGA7B, GOLGA8A, GOLGA8B, GOLGA8CP, GOLGA8DP, GOLGA8F, GOLGA8G
GOLGA8H, GOLGA8IP, GOLGA8J, GOLGA8K, GOLGA8M, GOLGA8N, GOLGA8O, GOLGA8Q, GOLGA8R, GOLGA8S, GOLGA8T, GOLGB1, GOLIM4, GOLM1, GOLM2, GOLPH3, GOLPH3L, GOLT1A, GOLT1B, GON4L, GON7, GOPC, GORAB, GORASP1, GORASP2, GOSR1, GOSR2, GOT1, GOT1L1, GOT2, GP1BA, GP1BB, GP2, GP5, GP6, GP9, GPAA1, GPALPP1, GPAM, GPANK1, GPAT2, GPAT3, GPAT4, GPATCH1, GPATCH11, GPATCH2, GPATCH2L, GPATCH3, GPATCH4, GPATCH8
GPBAR1, GPBP1, GPBP1L1, GPC1, GPC2, GPC3, GPC4, GPC5, GPC6, GPCPD1, GPD1, GPD1L, GPD2, GPER1, GPHB5, GPHN, GPI, GPIHBP1, GPKOW, GPLD1, GPM6A, GPM6B, GPN1, GPN2, GPN3, GPNMB, GPR101, GPR107, GPR108, GPR119, GPR12, GPR135, GPR137, GPR137B, GPR137C, GPR142, GPR143, GPR15, GPR151, GPR155, GPR158, GPR161, GPR17, GPR174, GPR18, GPR180, GPR183, GPR19, GPR26, GPR3
GPR37, GPR37L1, GPR4, GPR50, GPR55, GPR6, GPR61, GPR62, GPR63, GPR65, GPR68, GPR75, GPR84, GPR85, GPR87, GPR88, GPR89A, GPR89B, GPRASP1, GPRASP2, GPRASP3, GPRC5A, GPRC5B, GPRC5C, GPRC5D, GPRC6A, GPRIN1, GPRIN2, GPRIN3, GPS1, GPS2, GPSM1, GPSM2, GPSM3, GPT, GPT2, GPX1, GPX2, GPX4, GPX7, GPX8, GRAMD1A, GRAMD1B, GRAMD1C, GRAMD2A, GRAMD2B, GRAMD4, GRAP, GRAP2, GRAPL
GRB10, GRB14, GRB2, GRB7, GREB1, GREB1L, GREM1, GRHL1, GRHL2, GRHL3, GRHPR, GRIA1, GRIA2, GRIA3, GRIA4, GRID2IP, GRIK1, GRIK2, GRIK3, GRIK4, GRIK5, GRIN1, GRIN2A, GRIN2B, GRIN2C, GRIN2D, GRIN3A, GRIN3B, GRINA, GRIP1, GRIP2, GRIPAP1, GRK1, GRK2, GRK3, GRK4, GRK5, GRK6, GRK7, GRM1, GRM2, GRM3, GRM4, GRM5, GRM6, GRM7, GRM8, GRN, GRP, GRPEL1
GRPEL2, GRSF1, GRTP1, GRWD1, GRXCR1, GSAP, GSC, GSC2, GSDMA, GSDMB, GSDMC, GSDMD, GSDME, GSE1, GSG1, GSK3A, GSK3B, GSKIP, GSN, GSPT1, GSPT2, GSR, GSS, GSTA1, GSTA2, GSTA3, GSTA4, GSTA5, GSTCD, GSTK1, GSTM1, GSTM2, GSTM3, GSTM4, GSTM5, GSTO1, GSTO2, GSTP1, GSTT1, GSTT2, GSTT2B, GSTT4, GSTZ1, GSX1, GSX2, GTDC1, GTF2A1, GTF2A1L, GTF2A2, GTF2B
GTF2E1, GTF2E2, GTF2F1, GTF2F2, GTF2H1, GTF2H2, GTF2H2C, GTF2H3, GTF2H4, GTF2H5, GTF2I, GTF2IRD1, GTF2IRD2, GTF2IRD2B, GTF3A, GTF3C1, GTF3C2, GTF3C3, GTF3C4, GTF3C5, GTF3C6, GTPBP1, GTPBP10, GTPBP2, GTPBP3, GTPBP4, GTPBP6, GTPBP8, GTSE1, GTSF1, GTSF1L, GUCA1A, GUCA1B, GUCA2B, GUCD1, GUCY1A1, GUCY1A2, GUCY1B1, GUCY1B2, GUCY2C, GUCY2D, GUCY2F, GUF1, GUK1, GULP1, GUSB, GUSBP1, GVINP1, GXYLT1, GXYLT2
GYG1, GYG2, GYPA, GYPC, GYS1, GYS2, GZF1, GZMA, GZMB, GZMH, GZMK, GZMM, H1-0, H1-1, H1-10, H1-2, H1-3, H1-4, H1-5, H1-6, H1-7, H1-8, H1-9P, H2AB1, H2AB3, H2AC1, H2AC12, H2AC14, H2AC15, H2AC18, H2AC20, H2AC21, H2AC25, H2AC4, H2AC6, H2AC7, H2AJ, H2AL3, H2AP, H2AX, H2AZ1, H2AZ2, H2BC1, H2BC11, H2BC12, H2BC12L, H2BC13, H2BC14, H2BC15, H2BC17
H2BC18, H2BC19P, H2BC20P, H2BC21, H2BC26, H2BC3, H2BC5, H2BC7, H2BC9, H2BK1, H2BN1, H2BW1, H2BW2, H3-3A, H3-4, H3-5, H3-7, H3C11, H3C15, H3Y1, H3Y2, H4C4, H4C7, H6PD, HAAO, HABP4, HACD1, HACD2, HACD3, HACD4, HACE1, HACL1, HADH, HADHA, HADHB, HAGH, HAGHL, HAL, HAND1, HAND2, HAO1, HAO2, HAP1, HAPLN1, HAPLN3, HAPSTR1, HAPSTR2, HARBI1, HARS1, HARS2
HAS1, HAS2, HAS3, HASPIN, HAT1, HAUS1, HAUS2, HAUS3, HAUS4, HAUS5, HAUS6, HAUS7, HAUS8, HAVCR1, HAVCR2, HAX1, HBA2, HBB, HBD, HBE1, HBEGF, HBG1, HBG2, HBM, HBP1, HBQ1, HBS1L, HBZ, HCCS, HCFC1, HCFC1R1, HCFC2, HCK, HCLS1, HCN1, HCN2, HCN4, HCRT, HCRTR1, HCRTR2, HCST, HDAC1, HDAC10, HDAC11, HDAC2, HDAC3, HDAC4, HDAC5, HDAC6, HDAC7
HDAC8, HDAC9, HDC, HDDC2, HDDC3, HDGF, HDGFL1, HDGFL2, HDGFL3, HDHD2, HDHD3, HDHD5, HDLBP, HDX, HEATR1, HEATR3, HEATR4, HEATR5A, HEATR5B, HEATR6, HEBP1, HEBP2, HECA, HECTD1, HECTD2, HECTD3, HECTD4, HECW1, HECW2, HEG1, HELB, HELLS, HELQ, HELT, HELZ, HELZ2, HEMGN, HEMK1, HEMK2, HENMT1, HEPACAM, HEPACAM2, HEPH, HEPN1, HERC1, HERC2, HERC2P3, HERC3, HERC4, HERC5
HERC6, HERPUD1, HERPUD2, HERV-K104, HERVK, HES1, HES2, HES3, HES4, HES5, HES6, HES7, HESX1, HEXA, HEXB, HEXD, HEXIM1, HEXIM2, HEY1, HEY2, HEYL, HFE, HFM1, HGD, HGF, HGFAC, HGH1, HGS, HGSNAT, HHAT, HHATL, HHEX, HHIP, HHIPL2, HIBADH, HIBCH, HIC1, HIC2, HID1, HIF1A, HIF1AN, HIF3A, HIGD1A, HIGD1B, HIGD1C, HIGD2A, HIGD2B, HIKESHI, HILPDA, HINFP
HINT1, HINT2, HINT3, HIP1, HIP1R, HIPK1, HIPK2, HIPK3, HIPK4, HIRA, HIRIP3, HIVEP1, HIVEP2, HIVEP3, HJURP, HK1, HK2, HK3, HKDC1, HLA-A, HLA-B, HLA-C, HLA-DMA, HLA-DMB, HLA-DOA, HLA-DOB, HLA-DPA1, HLA-DPB1, HLA-DQA1, HLA-DQA2, HLA-DQB1, HLA-DQB2, HLA-DRA, HLA-DRB1, HLA-DRB3, HLA-DRB4, HLA-DRB5, HLA-E, HLA-F, HLA-G, HLA-H, HLCS, HLF, HLTF, HLX, HM13, HMBOX1, HMBS, HMCES, HMCN1
HMCN2, HMG20A, HMG20B, HMGA1, HMGA2, HMGB1, HMGB1P1, HMGB2, HMGB3, HMGB4, HMGCL, HMGCLL1, HMGCR, HMGCS1, HMGCS2, HMGN1, HMGN2, HMGN2P46, HMGN3, HMGN4, HMGN5, HMGXB3, HMGXB4, HMMR, HMOX1, HMOX2, HMX1, HMX2, HMX3, HNF1A, HNF1B, HNF4A, HNF4G, HNMT, HNRNPA0, HNRNPA1, HNRNPA1L2, HNRNPA1L3, HNRNPA2B1, HNRNPA3, HNRNPAB, HNRNPC, HNRNPCL1, HNRNPCL2, HNRNPCL3, HNRNPCL4, HNRNPD, HNRNPDL, HNRNPF, HNRNPH1
HNRNPH2, HNRNPH3, HNRNPK, HNRNPL, HNRNPLL, HNRNPM, HNRNPR, HNRNPU, HNRNPUL1, HNRNPUL2, HOATZ, HOGA1, HOMER1, HOMER2, HOMER3, HOMEZ, HOOK1, HOOK2, HOOK3, HOPX, HORMAD1, HORMAD2, HOXA1, HOXA10, HOXA11, HOXA13, HOXA2, HOXA3, HOXA4, HOXA5, HOXA6, HOXA7, HOXA9, HOXB1, HOXB13, HOXB2, HOXB3, HOXB4, HOXB5, HOXB6, HOXB7, HOXB8, HOXB9, HOXC10, HOXC11, HOXC12, HOXC13, HOXC4, HOXC5, HOXC6
HOXC8, HOXC9, HOXD1, HOXD10, HOXD11, HOXD12, HOXD13, HOXD3, HOXD4, HOXD8, HOXD9, HP, HP1BP3, HPCA, HPCAL1, HPCAL4, HPD, HPDL, HPF1, HPGD, HPGDS, HPN, HPR, HPRT1, HPS1, HPS3, HPS4, HPS5, HPS6, HPSE, HPX, HR, HRAS, HRC, HRG, HRH1, HRH4, HRK, HRNR, HROB, HS1BP3, HS2ST1, HS3ST1, HS3ST2, HS3ST3A1, HS3ST3B1, HS3ST4, HS3ST5, HS3ST6, HS6ST1
HS6ST2, HS6ST3, HSBP1, HSBP1L1, HSCB, HSD11B1, HSD11B1L, HSD11B2, HSD17B1, HSD17B10, HSD17B11, HSD17B12, HSD17B13, HSD17B14, HSD17B2, HSD17B3, HSD17B4, HSD17B6, HSD17B7, HSD17B8, HSD3B1, HSD3B2, HSD3B7, HSDL1, HSDL2, HSF1, HSF2, HSF2BP, HSF4, HSF5, HSFX2, HSFX3, HSFX4, HSFY2, HSH2D, HSP90AA1, HSP90AA2P, HSP90AA4P, HSP90AA5P, HSP90AB1, HSP90AB2P, HSP90AB3P, HSP90AB4P, HSP90B1, HSP90B2P, HSPA12A, HSPA12B, HSPA13, HSPA14, HSPA1A
HSPA1B, HSPA1L, HSPA2, HSPA4, HSPA4L, HSPA5, HSPA6, HSPA7, HSPA8, HSPA9, HSPB1, HSPB2, HSPB3, HSPB6, HSPB7, HSPB8, HSPB9, HSPBAP1, HSPBP1, HSPD1, HSPE1, HSPG2, HSPH1, HTATIP2, HTATSF1, HTD2, HTN1, HTN3, HTR1A, HTR1B, HTR2A, HTR2B, HTR2C, HTR3A, HTR4, HTR6, HTR7, HTRA1, HTRA2, HTRA3, HTT, HUNK, HUS1, HUS1B, HUWE1, HVCN1, HYAL1, HYAL2, HYAL3, HYAL4
HYCC1, HYCC2, HYDIN, HYI, HYKK, HYLS1, HYOU1, HYPK, IAH1, IAPP, IARS1, IARS2, IBA57, IBTK, ICA1, ICA1L, ICAM1, ICAM2, ICAM3, ICAM4, ICAM5, ICE1, ICE2, ICMT, ICOSLG, ID1, ID2, ID3, ID4, IDE, IDH1, IDH2, IDH3A, IDH3B, IDH3G, IDI1, IDI2, IDO1, IDO2, IDS, IDUA, IER2, IER3, IER3IP1, IER5, IFFO1, IFFO2, IFI16, IFI27, IFI27L1
IFI27L2, IFI30, IFI35, IFI44, IFI44L, IFI6, IFIH1, IFIT1, IFIT1B, IFIT2, IFIT3, IFIT5, IFITM1, IFITM2, IFITM3, IFITM5, IFNA8, IFNAR1, IFNAR2, IFNB1, IFNG, IFNGR2, IFNL4, IFNLR1, IFRD1, IFRD2, IFT122, IFT140, IFT172, IFT20, IFT22, IFT25, IFT27, IFT43, IFT46, IFT52, IFT56, IFT57, IFT70A, IFT70B, IFT74, IFT80, IFT81, IFT88, IFTAP, IGBP1, IGBP1C, IGDCC4, IGF1, IGF1R
IGF2, IGF2BP1, IGF2BP2, IGF2BP3, IGF2R, IGFALS, IGFBP1, IGFBP3, IGFBP4, IGFBP5, IGFBP6, IGFBP7, IGFL2, IGFLR1, IGFN1, IGHM, IGHMBP2, IGIP, IGKC, IGLL1, IGSF1, IGSF10, IGSF3, IGSF5, IGSF8, IGSF9, IGSF9B, IHH, IHO1, IK, IKBIP, IKBKB, IKBKE, IKBKG, IKZF1, IKZF2, IKZF3, IKZF4, IKZF5, IL10, IL10RA, IL10RB, IL11, IL11RA, IL12A, IL12B, IL12RB1, IL13, IL13RA1, IL13RA2
IL15, IL15RA, IL16, IL17A, IL17RA, IL17RB, IL17RC, IL17RD, IL17RE, IL17REL, IL18, IL18BP, IL18R1, IL18RAP, IL19, IL1A, IL1B, IL1F10, IL1R1, IL1R2, IL1RAP, IL1RAPL1, IL1RL1, IL1RN, IL20RA, IL20RB, IL21R, IL22RA2, IL23A, IL23R, IL24, IL26, IL27, IL27RA, IL2RA, IL2RB, IL2RG, IL31RA, IL32, IL33, IL34, IL36A, IL36B, IL36G, IL36RN, IL37, IL4I1, IL4R, IL5RA, IL6
IL6R, IL6ST, IL7R, ILDR1, ILDR2, ILF2, ILF3, ILK, ILKAP, ILRUN, ILVBL, IMMP1L, IMMP2L, IMMT, IMP3, IMP4, IMPA1, IMPA2, IMPACT, IMPDH1, IMPDH2, IMUP, INA, INAVA, INCA1, INCENP, INF2, ING1, ING2, ING3, ING4, ING5, INHA, INHBA, INHBB, INHBE, INIP, INKA1, INKA2, INMT, INO80, INO80B, INO80C, INO80D, INO80E, INPP1, INPP4A, INPP4B, INPP5A, INPP5B
INPP5D, INPP5E, INPP5F, INPP5J, INPP5K, INPPL1, INS, INSC, INSIG1, INSIG2, INSM1, INSM2, INSR, INSRR, INSYN1, INSYN2A, INTS1, INTS10, INTS11, INTS12, INTS13, INTS14, INTS15, INTS2, INTS3, INTS4, INTS5, INTS6, INTS6L, INTS7, INTS8, INTS9, INTU, INVS, IP6K1, IP6K2, IP6K3, IPCEF1, IPMK, IPO11, IPO13, IPO4, IPO5, IPO7, IPO8, IPO9, IPP, IPPK, IQCA1, IQCA1L
IQCB1, IQCC, IQCD, IQCE, IQCF1, IQCF2, IQCG, IQCH, IQCJ-SCHIP1, IQCK, IQCN, IQGAP1, IQGAP2, IQGAP3, IQSEC1, IQSEC2, IQSEC3, IQUB, IRAG1, IRAG2, IRAK1, IRAK1BP1, IRAK2, IRAK3, IRAK4, IREB2, IRF1, IRF2, IRF2BP1, IRF2BP2, IRF2BPL, IRF3, IRF4, IRF5, IRF6, IRF7, IRF8, IRF9, IRGC, IRGM, IRGQ, IRS1, IRS2, IRS4, IRX1, IRX2, IRX2-DT, IRX3, IRX4, IRX5
IRX6, ISCA1, ISCA2, ISCU, ISG15, ISG20, ISG20L2, ISL1, ISL2, ISLR, ISLR2, ISM2, ISOC1, ISOC2, IST1, ISX, ISY1, ISYNA1, ITCH, ITFG1, ITFG2, ITGA1, ITGA10, ITGA11, ITGA2, ITGA2B, ITGA3, ITGA4, ITGA5, ITGA6, ITGA7, ITGA8, ITGA9, ITGAL, ITGAM, ITGAV, ITGAX, ITGB1, ITGB1BP1, ITGB1BP2, ITGB2, ITGB3, ITGB3BP, ITGB4, ITGB5, ITGB6, ITGB7, ITGB8, ITIH1, ITIH2